MNXR151187: RXN-10451.c

Reaction: adenosine 3',5'-bisphosphate + H(+) + cis-12-sulfojasmonate = 3'-phosphoadenylyl sulfate + tuberonate
Mass and charge balanced.
EC numbers: 2.8.2.-; 2.8.2.39 (hydroxyjasmonate sulfotransferase)

The same reaction in each source database:
- MetaCyc RXN-10451: 3'-phosphoadenylyl-sulfate + cis-tuberonic acid => adenosine 3',5'-bisphosphate + cis-12-sulfojasmonate + H+
- Rhea 52728: a 12-hydroxyjasmonate + 3'-phosphoadenylyl sulfate = a 12-sulfojasmonate + adenosine 3',5'-bisphosphate + H(+)
- ModelSEED rxn20924 (RXN-10451.c): 3-phosphoadenylylsulfate + 12-Hydroxyjasmonates = Adenosine 3-5-bisphosphate + H+ + 12-Hydroxyjasmonate-Sulfates
- ModelSEED rxn42498: 3-phosphoadenylylsulfate + Z-12-hydroxyjasmonate = Adenosine 3-5-bisphosphate + H+ + cis-12-sulfojasmonate
